Reaction: H2O + Abz-DDIVPCSMSY(NO2)T <-> SMSY(NO2)T + Abz-DDIVPC (SABIO-RK)

Hepatitis C virus (isolate 1): hepacivirin (EC 3.4.21.98), P26662. Source: High-throughput screening identifies inhibitors of the SARS coronavirus main proteinase (PMID 15489171).
  - H2O + Abz-DDIVPCSMSY(NO2)T => SMSY(NO2)T + Abz-DDIVPC; activated by Acetyl-KKKGSVVIVGRIILSGR-NH2; inhibited by 3,4-Dichloro-2-[2-(5-chloro-3-methyl-benzothiophen-2-yl)-2-oxo-ethyl]-2H-furan-5-one